Harmaline (cpd03945) in ModelSEED biochemistry

formula C13H15N2O, charge 1, mass 214.0; SMILES COc1ccc2c3c([nH]c2c1)C(C)=[NH+]CC3; InChIKey RERZNCLIYCABFS-UHFFFAOYSA-O

KEGG C06536; MetaCyc CPD-9939

Formed in:
- Tryptamine => Harmaline (rxn12128)
- Harmalol + Methylated-methyl-acceptors <=> H+ + Harmaline + Demethylated-methyl-acceptors (rxn25499)
Consumed in:
- Harmaline => 2 H+ + Harmine (rxn12129, EC 1.3.-.-)
- 2 H+ + Harmaline => Tetrahydroharmine (rxn12130, EC 1.5.-.-)
- Harmaline + Acceptor <=> Harmine + Donor-H2 (rxn48069)